Fpr-rs7 (MGI:MGI:2448177)
Organism: Mus musculus
Type: Gene Ontology causal activity model

Annotated activities:
- Fpr-rs7 has N-formyl peptide receptor activity [direct assay: PMID 22859307]
- Fpr-rs7 acts causally upstream of or within G protein-coupled receptor signaling pathway [direct assay: PMID 22859307]
Other statements:
- Fpr-rs7 (located in plasma membrane) [curator inference: PMID 22859307]